Reaction: Lipoprotein-signal-peptide + Diacylglycerol-Prolipoproteins = a [prolipoprotein]-S-1,2-diacyl-sn-glyceryl-L-cysteine + H2O
Not balanced or not checked.

The same reaction in each source database:
- ModelSEED: H2O + a [prolipoprotein]-S-1,2-diacyl-sn-glyceryl-L-cysteine = Diacylglycerol-Prolipoproteins + Lipoprotein-signal-peptide

Names: signal peptidase II
EC numbers: 3.4.23.36 (signal peptidase II)
Source identifiers: ModelSEED rxn47893
MetaNetX MNXR187695
